Pantothenate and CoA Biosynthesis in Pseudomonas putida KT2440
Subsystem of iJN746, a genome-scale metabolic model of Pseudomonas putida KT2440. It holds 13 reactions and 14 genes.

- H+ + 2 Pyruvate → (S)-2-Acetolactate + CO2 in the cytosol. Acetolactate synthase (EC 2.2.1.6), encoded by ilvH [PP_4679] and ilvB [PP_4680]. Rhea 25252, 25251; KEGG R00226; MetaNetX MNXR95271.
- (R)-2,3-Dihydroxy-3-methylbutanoate → 3-Methyl-2-oxobutanoate + H2O in the cytosol. Dihydroxy-acid dehydratase (2,3-dihydroxy-3-methylbutanoate) (EC 4.2.1.9), encoded by ilvD [PP_5128]. Rhea 24810, 24811; KEGG R04441; MetaNetX MNXR97358.
- 3-Methyl-2-oxobutanoate + H2O + 5,10-Methylenetetrahydrofolate → 2-Dehydropantoate + 5,6,7,8-Tetrahydrofolate in the cytosol. 3-methyl-2-oxobutanoate hydroxymethyltransferase (EC 2.1.2.11), encoded by panB [PP_4699]. Rhea 11824, 11827; KEGG R01226; MetaNetX MNXR101702.
- 2-Dehydropantoate + H+ + NADPH → NADP+ + (R)-Pantoate in the cytosol. 2-dehydropantoate 2-reductase (EC 1.1.1.169), encoded by PP_2998 or PP_2325 or PP_1351. Rhea 16233, 16234; KEGG R02472; MetaNetX MNXR97779.
- Beta-Alanine + ATP + (R)-Pantoate → AMP + H+ + (R)-Pantothenate + Diphosphate in the cytosol. Pantothenate synthase (EC 6.3.2.1), encoded by panC [PP_4700]. Rhea 10914, 10913; KEGG R02473; MetaNetX MNXR102345.
- ATP + (R)-Pantothenate → D-4'-Phosphopantothenate + ADP + H+ in the cytosol. Pantothenate kinase (EC 2.7.1.33), encoded by PP_0438. Rhea 16376, 16375; KEGG R03018; MetaNetX MNXR103050.
- D-4'-Phosphopantothenate + CTP + L-Cysteine → N-((R)-4-Phosphopantothenoyl)-L-cysteine + CDP + H+ + Phosphate in the cytosol. Phosphopantothenate-cysteine ligase (EC 6.3.2.5), encoded by coaBC [PP_5285]. MetaNetX MNXR103118.
- N-((R)-4-Phosphopantothenoyl)-L-cysteine + H+ → CO2 + Pantetheine 4'-phosphate in the cytosol. Phosphopantothenoylcysteine decarboxylase (EC 4.1.1.36), encoded by coaBC [PP_5285]. Rhea 16793, 16796; KEGG R03269; MetaNetX MNXR103098.
- ATP + H+ + Pantetheine 4'-phosphate ⇌ Dephospho-CoA + Diphosphate in the cytosol. Pantetheine-phosphate adenylyltransferase (EC 2.7.7.3), encoded by coaD [PP_5123]. Rhea 19803, 19802; KEGG R03035; MetaNetX MNXR95892.
- ATP + Dephospho-CoA → ADP + CoA + H+ in the cytosol. Dephospho-CoA kinase (EC 2.7.1.24), encoded by coaE [PP_0631]. Rhea 18248, 18245; KEGG R00130; MetaNetX MNXR97762.
- 5,6-dihydrouracil + H2O → N-Carbamoyl-beta-alanine + H+ in the cytosol. Dihydropyrimidinase (5,6-dihydrouracil) (EC 3.5.2.2), no gene assigned. Rhea 16121, 16122; KEGG R02269; MetaNetX MNXR97432.
- N-Carbamoyl-beta-alanine + H2O + 2 H+ → Beta-Alanine + CO2 + Ammonium in the cytosol. B-ureidopropionase (EC 3.5.1.6), encoded by PP_0614. Rhea 11185, 11187; KEGG R00905; MetaNetX MNXR96347.
- 5,6-dihydrouracil + NADP+ ⇌ H+ + NADPH + Uracil in the cytosol. Dihydrouracil dehydrogenase (NADP) (EC 1.3.1.2), encoded by PP_4038. Rhea 18094, 18095; KEGG R00978; MetaNetX MNXR97814.

Genes: ilvH, ilvB, ilvD, coaE, PP_2998, PP_2325, PP_1351, PP_4038, panB, panC, coaD, PP_0438, coaBC, PP_0614